Curated chemical-gene interactions, Comparative Toxicogenomics Database
Organism: Rattus norvegicus

The compound results in increased phosphorylation of protein alternative form:
- Shc1 (PMID 19168439)

Interactions in context:
- the compound promotes the reaction [TRPC6 protein results in increased uptake of Calcium] (PMID 11535132)
- the compound promotes the reaction [TRPC6 protein results in increased uptake of Manganese] (PMID 11535132)

Compound: 1,2-dioctanoylglycerol (MeSH C044295)
